Betaentomopoxvirus metalloprotease (Cop-G1L)
KEGG ortholog K27823

## Functional classification
* KEGG Orthology (KO) > Not Included in Pathway or Brite > Unclassified: genetic information processing > Viral proteins
